MNXR205264: reaction in the MetaNetX namespace

Reaction: 10,11-dihydro-12-epi-leukotriene B4 (MNXM1560359) + NADP(+) (MNXM5) = 10,11-dihydro-12-oxo-LTB4 (MNXM33026) + NADPH (MNXM738702)
Mass and charge balanced.
Compounds:
- 10,11-dihydro-12-epi-leukotriene B4 (MNXM1560359; vmhM:CE4988), C20H33O4, charge -1, SMILES CCCCC/C=C\CC(O)CC/C=C/C=C\C(O)CCCC(=O)[O-]
- NADP(+) (MNXM5; chebi:58349), C21H25N7O17P3, charge -3, SMILES NC(=O)C1=CC=C[N+]([C@@H]2O[C@H](COP(=O)([O-])OP(=O)([O-])OC[C@H]3O[C@@H](N4C=NC5=C4N=CN=C5N)[C@H](OP(=O)([O-])[O-])[C@@H]3O)[C@@H](O)[C@H]2O)=C1
- 10,11-dihydro-12-oxo-LTB4 (MNXM33026; chebi:175292), C20H32O4, charge 0, SMILES CCCCC/C=C\CC(=O)CC/C=C/C=C\[C@H](O)CCCC(=O)O
- NADPH (MNXM738702; chebi:57783), C21H26N7O17P3, charge -4, SMILES NC(=O)C1=CN([C@@H]2O[C@H](COP(=O)([O-])OP(=O)([O-])OC[C@H]3O[C@@H](N4C=NC5=C4N=CN=C5N)[C@H](OP(=O)([O-])[O-])[C@@H]3O)[C@@H](O)[C@H]2O)C=CC1

The same reaction in each source database:
- VMH HMR_1280: Nicotinamide adenine dinucleotide phosphate + 10,11-dihydro-12-epi-leukotriene B4 => h + Nicotinamide adenine dinucleotide phosphate - reduced + 10,11-dihydro-12-oxo-LTB4
- VMH RE3432M: h + Nicotinamide adenine dinucleotide phosphate - reduced + 10,11-dihydro-12-oxo-LTB4 => Nicotinamide adenine dinucleotide phosphate + 10,11-dihydro-12-epi-leukotriene B4
- VMH RE3432X: h + Nicotinamide adenine dinucleotide phosphate - reduced + 10,11-dihydro-12-oxo-LTB4 => Nicotinamide adenine dinucleotide phosphate + 10,11-dihydro-12-epi-leukotriene B4
